Reaction: diphosphate + AMP + MONOMER0-4200 = D-beta-lysine + ATP + EG12099-MONOMER
Not balanced or not checked.
Compounds:
- diphosphate (MNXM11; chebi:33019), HO7P2, charge -3, SMILES [H]OP(=O)([O-])OP(=O)([O-])[O-]
- AMP (MNXM728294; chebi:456215), C10H12N5O7P, charge -2, SMILES NC1=NC=NC2=C1N=CN2[C@@H]1O[C@H](COP(=O)([O-])[O-])[C@@H](O)[C@H]1O
- MONOMER0-4200 (MNXM98602; seedM:cpd29392)
- D-beta-lysine (MNXM13753; chebi:84138), C6H15N2O2, charge 1, SMILES [NH3+]CCC[C@@H]([NH3+])CC(=O)[O-]
- ATP (MNXM3; chebi:30616), C10H12N5O13P3, charge -4, SMILES NC1=NC=NC2=C1N=CN2[C@@H]1O[C@H](COP(=O)([O-])OP(=O)([O-])OP(=O)([O-])[O-])[C@@H](O)[C@H]1O
- EG12099-MONOMER (MNXM98207; seedM:cpd29235)

The same reaction in each source database:
- ModelSEED: ATP + (R)-beta-lysine + EG12099-MONOMER = PPi + AMP + MONOMER0-4200

Names: RXN0-6531.c

Source identifiers: ModelSEED rxn28773
MetaNetX MNXR191783
